# Phosphatidylethanolamine Biosynthesis PE(11D5/11D5) (SMP0030332, PW031214)

Organism: Homo sapiens
Category: Metabolite Pathway / Metabolic

## Summary
Phosphatidylethanolamines (PE) are a class of phospholipids that incorporate a phosphoric acid headgroup into a diacylglycerol backbone. They are the second most abundant phospholipid in eukaryotic cell membranes, and contrary to phosphatidylcholine, it is concentrated with phosphatidylserine in the cell membrane's inner leaflet. In Homo sapiens, there exist two phosphatidylethanolamine biosynthesis pathways. In the visualization, all enzymes that are dark green in colour are membrane-localized. The first pathway synthesizes phosphatidylethanolamine from ethanolamine via the Kennedy pathway. First, the cytosol-localized enzyme choline/ethanolamine kinase catalyzes the conversion of choline into phosphocholine. Second, choline-phosphate cytidylyltransferase, localized to the endoplasmic reticulum membrane, catalyzes the conversion of phosphocholine to CDP-choline. Last, choline/ethanolaminephosphotransferase catalyzes phosphatidylcholine biosynthesis from CDP-choline. It requires either magnesium or manganese ions as cofactors. Phosphatidylethanolamine is also synthesized from phosphatidylserine at the mitochondrial inner membrane by phosphatidylserine decarboxylase. Phosphatidylserine, itself, is synthesized using a base-exchange reaction with phosphatidylcholine. This reaction is catalyzed by phosphatidylserine synthase which is located in the endoplasmic reticulum membrane.

## Steps
1. Ethanolamine + Adenosine triphosphate => Adenosine diphosphate + Hydrogen Ion + O-Phosphoethanolamine; catalysed by Choline kinase alpha (CHKA); EC 2.7.1.82
2. Cytidine triphosphate + O-Phosphoethanolamine => CDP-Ethanolamine + Pyrophosphate; catalysed by Ethanolamine-phosphate cytidylyltransferase (PCYT2); EC 2.7.7.14
3. CDP-Ethanolamine + DG(11D5/11D5/0:0) => Cytidine monophosphate + PE(11D5/11D5); catalysed by Choline/ethanolaminephosphotransferase 1 (CEPT1)
4. PC(11D5/11D5) + L-Serine => PS(11D5/11D5) + Choline; catalysed by Phosphatidylserine synthase 1 (PTDSS1); EC 2.7.8.-
5. PS(11D5/11D5) => Carbon dioxide + PE(11D5/11D5); catalysed by Phosphatidylserine decarboxylase proenzyme (PISD)

## Linked pathways
Phosphatidylcholine Biosynthesis via PC(11D5/11D5)

## Proteins
Phosphatidylserine synthase 1 (PTDSS1, P48651); Phosphatidylserine decarboxylase proenzyme (PISD, Q9UG56); Ethanolamine-phosphate cytidylyltransferase (PCYT2, Q99447); Choline/ethanolaminephosphotransferase 1 (CEPT1, Q9Y6K0); Choline kinase alpha (CHKA, P35790)

## Metabolites
Adenosine diphosphate; Adenosine triphosphate; CDP-Ethanolamine; Carbon dioxide; Choline; Cytidine monophosphate; Cytidine triphosphate; DG(11D5/11D5/0:0); Ethanolamine; Hydrogen Ion; L-Serine; O-Phosphoethanolamine; PC(11D5/11D5); PE(11D5/11D5); PS(11D5/11D5); Pyrophosphate

## References
PMID 22791820, PMID 10893425, PMID 19915674, PMID 1618328, PMID 16554811, PMID 15489334, PMID 9083101, PMID 14702039